# 1-acyl-sn-glycero-3-phosphocholine

SwissLipids class SLM:000000352.
Abbreviation: LPC
Synonyms: Lysophosphatidylcholine
Parent class: 1-acylglycero-3-phosphocholine
Formula: C9H19NO7PR
SMILES: C[N+](C)(C)CCOP([O-])(=O)OC[C@H](O)COC([*])=O
ChEBI: CHEBI:58168
Lipid structures in the class: 85
PMIDs: 10484737, 10515687, 15044461, 15588229, 15695510, 16864775, 17401110, 18037386, 18458083, 18782225, 19000777, 19169353

1-acyl-sn-glycerol + 1,2-diacyl-sn-glycero-3-phosphocholine => 1-acyl-sn-glycero-3-phosphocholine + 1,2-diacyl-sn-glycerol (RHEA:32860), catalysed by LRO1 (Saccharomyces cerevisiae S288c)
1-acyl-sn-glycero-3-phosphocholine + Fatty acyl-CoA => CoA + 1,2-diacyl-sn-glycero-3-phosphocholine (RHEA:12938), catalysed by TAZ1 (Saccharomyces cerevisiae S288c)
(5Z,8Z,11Z,14Z)-eicosatetraenoyl-CoA + 1-acyl-sn-glycero-3-phosphocholine => 1-acyl-2-(5Z,8Z,11Z,14Z)-eicosatetraenoyl-sn-glycero-3-phosphocholine + CoA (RHEA:37560), catalysed by LPCAT3 (Homo sapiens)
(9Z,12Z)-octadecadienoyl-CoA + 1-acyl-sn-glycero-3-phosphocholine => 1-acyl-2-(9Z,12Z)-octadecadienoyl-sn-glycero-3-phosphocholine + CoA (RHEA:37564), catalysed by LPCAT3 (Homo sapiens)
(9Z)-octadecenoyl-CoA + 1-acyl-sn-glycero-3-phosphocholine => 1-acyl-2-oleoyl-sn-glycero-3-phosphocholine + CoA (RHEA:33360), catalysed by LPCAT4 (Homo sapiens)
1-acyl-sn-glycero-3-phosphocholine + hexadecanoyl-CoA => CoA + 1-acyl-2-hexadecanoyl-sn-glycero-3-phosphocholine (RHEA:37804), catalysed by Lpcat1 (Rattus norvegicus)
H2O + 1-acyl-2-(9Z,12Z)-octadecadienoyl-sn-glycero-3-phosphocholine => (9Z,12Z)-octadecadienoate + 1-acyl-sn-glycero-3-phosphocholine + H+ (RHEA:40644), catalysed by PNPLA8 (Homo sapiens)
1-acyl-2-(5Z,8Z,11Z,14Z)-eicosatetraenoyl-sn-glycero-3-phosphocholine + H2O => H+ + (5Z,8Z,11Z,14Z)-eicosatetraenoate + 1-acyl-sn-glycero-3-phosphocholine (RHEA:40652), catalysed by PNPLA8 (Homo sapiens), Rv3802c (Mycobacterium tuberculosis H37Rv)
1 1,2-diacyl-sn-glycero-3-phosphocholine + 1 1,2-diacyl-sn-glycero-3-phosphoethanolamine => 1 1-acyl-sn-glycero-3-phosphocholine + 1 H+ + 1 N-acyl-1,2-diacyl-sn-glycero-3-phosphoethanolamine (RHEA:45193), catalysed by HRASLS5 (Homo sapiens), Hrasls5 (Mus musculus)
H2O + 1,2-diacyl-sn-glycero-3-phosphocholine => H+ + 1-acyl-sn-glycero-3-phosphocholine + Fatty acids (RHEA:15802), catalysed by PLA2G1B (Sus scrofa)
Proteins acting on it or on its members in Saccharomyces cerevisiae (strain ATCC 204508 / S288c) (Baker's yeast): LRO1 (Phospholipid:diacylglycerol acyltransferase), TAZ1 (Tafazzin)
Proteins acting on it or on its members in Homo sapiens (Human): LPCAT3 (Lysophospholipid acyltransferase 5), LPCAT4 (Lysophospholipid acyltransferase LPCAT4), PNPLA8 (Calcium-independent phospholipase A2-gamma), PLAAT5 (Phospholipase A and acyltransferase 5)
Proteins acting on it or on its members in Rattus norvegicus (Rat): Lpcat1 (Lysophosphatidylcholine acyltransferase 1)
Proteins acting on it or on its members in Mus musculus (Mouse): Plaat5 (Phospholipase A and acyltransferase 5)
Proteins acting on it or on its members in Mycobacterium tuberculosis (strain ATCC 25618 / H37Rv): cut6 (Carboxylesterase/lipase Culp6)
Proteins acting on it or on its members in Sus scrofa (Pig): PLA2G1B (Phospholipase A2, major isoenzyme)